# PPZ1, Ppz1p (Saccharomyces cerevisiae S288c)

Lipid-related gene in the LIPID MAPS Proteome Database (LMP006996). Gene ID 854992. UniProt P26570.

Synonyms: -
EC Number: 3.1.3.16;
Catalytic Activity: [a protein]-serine/threonine phosphate + H(2)O = [a protein]-serine/threonine + phosphate.
Cofactor: Name=Mn(2+); Xref=ChEBI:CHEBI:29035; Evidence={ECO:0000250}; Note=Binds 2 manganese ions per subunit. {ECO:0000250};
Cofactor: Name=Mn(2+); Xref=ChEBI:CHEBI:29035; Evidence= ; Note=Binds 2 manganese ions per subunit. ;
Enzyme Regulation: Inhibited by the regulatory subunits VHS3 and SIS2.
Function: Essential for the maintenance of cell size and integrity in response to osmotic stress.
Similarity: Belongs to the PPP phosphatase family. PP-Z subfamily
Similarity: Belongs to the PPP phosphatase family. PP-Z subfamily. {ECO:0000305}.
Subunit: Interacts with SIS2 and VHS3, which regulate its activity. {ECO:0000269 PubMed:15192104, ECO:0000269 PubMed:9636153}.
KEGG pathways: Meiosis - yeast; mRNA surveillance pathway
GO function: cofactor binding (IEA); magnesium-dependent protein serine/threonine phosphatase activity (IEA); metal ion binding (IEA); protein serine/threonine phosphatase activity (IDA)
GO process: cellular protein localization (IMP); cellular sodium ion homeostasis (IMP); protein dephosphorylation (IMP)
GO component: extrinsic component of plasma membrane (IDA); nucleus (IDA)
Domains: Calcineurin-like phosphoesterase domain, apaH type; Metallo-dependent phosphatase-like; PPPtase_PPZ; Serine/threonine-specific protein phosphatase/bis(5-nucleosyl)-tetraphosphatase